JHD2 (SGD:S000003880)
GO-CAM causal activity model. Organism: Saccharomyces cerevisiae S288C.

Annotated activities:
- JHD2 has histone H3K4 demethylase activity [PMID 17369256]
- JHD2 acts in antisense RNA transcript catabolic process [PMID 23123093]
- JHD2 acts in regulation of chromosome condensation (part of mitotic cell cycle) [PMID 25248920]
- JHD2 acts in negative regulation of transcription by RNA polymerase II [PMID 27325136]
- JHD2 acts in regulation of chromatin organization [PMID 27325136]
- JHD2 acts in positive regulation of transcription by RNA polymerase II [PMID 27325136]
- JHD2 acts in rDNA heterochromatin formation (part of mitotic cell cycle) [PMID 25248920]
- JHD2 acts in obsolete negative regulation of ncRNA transcription associated with protein coding gene TSS/TES (part of sporulation) [PMID 23123093]
- JHD2 has zinc ion binding [PMID 30358795]
Other statements:
- JHD2 (located in cytoplasm) [PMID 14562095]
- JHD2 (located in nucleus) [PMID 14562095]